Organism: Bacillus anthracis

Sub-pathway: S-adenosylmethioninamine from S-adenosyl-L-methionine
Step 1 of 1: S-adenosylmethionine decarboxylase proenzyme 1, gene speH1 (BA_4825), UniProt Q81L09, EC 4.1.1.50
  S-adenosyl-L-methionine + H(+) = S-adenosyl 3-(methylsulfanyl)propylamine + CO2 [RHEA:15981]
  Cofactors: pyruvate
  Evidence for the pathway: by sequence model
Step 1 of 1: S-adenosylmethionine decarboxylase proenzyme 2, gene speH2 (BA_5446), UniProt Q81X04, EC 4.1.1.50
  S-adenosyl-L-methionine + H(+) = S-adenosyl 3-(methylsulfanyl)propylamine + CO2 [RHEA:15981]
  Cofactors: pyruvate
  Evidence for the pathway: by sequence model

Pathway: S-adenosylmethioninamine biosynthesis (amine and polyamine biosynthesis) in Bacillus anthracis.
